Blockade of STAT5 phosphorylation leads to Suppression of STAT5 binding to cytokine gene promoters
Key event relationship 2025, AOP-Wiki
Upstream event: Blockade of STAT5 phosphorylation
Downstream event: Suppression of STAT5 binding to cytokine gene promoters

Taxa (evidence): Homo sapiens (high), Mus musculus (high)
Life stages: All life stages (high)
Sex: Mixed (high)

Part of:
- Inhibition of JAK3 leading to impairment of T-Cell Dependent Antibody Response (AOP 315)

Description:
STAT proteins bind with their SH2 domains (which are located between amino acids 600 and 700) to phosphorylated tyrosine residues of transmembrane receptors (Heim, et al. 1995, Stahl, et al. 1995). Once STATs are bound to the receptors, the receptor-associated Jak kinases phosphorylate them on a single tyrosine residue located carboxy terminal of the SH2 domain. Changing this tyrosine to phenylalanine results in STATs that are no longer functional (Shuai, et al. 1993). Two STATs dimerize through specific reciprocal SH2–phosphotyrosine interaction and translocate to the nucleus. After translocation into the nucleus, STATs bind DNA response elements in promoters of target genes. The putative DNA-binding domain lies between amino acids 400 and 500. After DNA binding STATs interact directly or indirectly with the RNA polymerase II complex. The DNA sequence elements in the promoters of genes that bind STAT proteins can be classified in two groups. The prototype of the first class is the interferon-stimulated response element (ISRE).
The second class comprises the GAS-like response elements. STAT5 homodimers have been shown to bind to at least one of the GAS-like elements (Heim 1996).

Weight of evidence:
The observation that STAT5a/STAT5b/double KO mice are defective in IL-2-induced IL-2Rα expression, suggested that STAT5 is essential for this expression (Kim, et al. 2001, Moriggl, et al. 1999).
In another study, CD25 associated with the intermediate affinity IL-2Rβγ subunits to form the high-affinity heterotrimeric IL-2Rαβγ. In response to ligation with IL-2, signaling of the complex through the IL-2Rβγ chains resulted in the phosphorylation of STAT5 (Waldmann 2006).
STAT5a/b mutant peripheral T cells in mice are profoundly deficient in proliferation and fail to undergo cell cycle progression or to express genes controlling cell cycle progression. STAT5 proteins are essential mediators of IL-2 signaling in T cells (Willerford, et al. 1995).
IL-2 binding to CD25 triggers the grouping with IL-2Rβ and γ chains, leading to signal transduction through STAT5, mitogen-activated protein kinase, and phosphoinositide 3-kinases (PI3Ks) (Fujii, et al. 1995, Ravichandran and Burakoff 1994, Remillard, et al. 1991). Within all T cell populations, IL-2 signaling appears to be primarily mediated through phosphorylation of STAT5 (Hirakawa, et al. 2016).

Biological plausibility:
Upon T cell receptor stimulation, IL-2/STAT5 signaling promotes T cell differentiation. This is the first key step in generating effector T cells that can target pathogens (Liao, et al. 2013).
Increasing the concentrations of IL-2 to superphysiological levels (1000 units/mL), which would eliminate the required upregulation of the IL-2 receptor α chain, also failed to induce a proliferative response in cells from Stat5a/b mutant mice (Willerford, et al. 1995).
Splenic lymphocytes from STAT5a/b, but not STAT5a or STAT5b, mutant mice failed to significantly respond to increasing concentrations of IL-2 in the presence of anti-CD3 (Moriggl, et al. 1999).

Empirical evidence:
Reversible protein phosphorylation plays a key role in IL-2 receptor-mediated activation of JAK3 and STAT5 in lymphocytes (Ross, et al. 2010).
In another study, adenosine was shown to act through A2 receptors and associated cAMP/protein kinase A-dependent signaling pathways to activate Src homology region 2 domain-containing phosphatase-2 (SHP-2) and cause STAT5 dephosphorylation. The dephosphorylation resulted in reduced IL-2R signaling in T cells (Zhang, et al. 2004).

Known modulating factors:
As a property of STAT, it is known that DNA binding ability is acquired by forming a dimer, and it is considered that a modifying factor does not intervene in that respect.

Quantitative understanding:
CD2 signaling of human PBMCs results in activation of the -3.6-kb IFN-γ promoter. In contrast, mutation of the -3.6-kb STAT5 site attenuates promoter activity. Functional activation is accompanied by STAT5A, but scant STAT5B nucleoprotein binds to the STAT5 binding site on the IFN-γ promoter, as determined by competition and supershift assays. Western and fluorescence-activated cell sorting analyses revealed increased phospho-STAT5 following CD2 signaling (Gonsky, et al. 2004).

Response-response relationship:
Inhibition of phosphatase activity by calyculin A treatment of YT cells resulted in a significant induction of serine phosphorylation of JAK3 and STAT5, and serine/threonine phosphorylation of IL-2Rβ. Moreover, inhibition of protein phosphatase 2 (PP2A) diminished IL-2-induced tyrosine phosphorylation of IL-2Rβ, JAK3, and STAT5, and abolished STAT5 DNA binding activity (Ross, et al. 2010).

Feedback loops:
IL-2 acts on the same cell that secretes the cytokine. For instance, IL-2 produced by T cells operates on the same T cells that produce this cytokine, or on neighboring cells. With the highest levels in secondary lymphoid organs, IL-2 is believed to act in an autocrine or paracrine manner to support effector and memory CD8 T cell differentiation (Kalia and Sarkar 2018).

References:
Fujii H, Nakagawa Y, Schindler U, Kawahara A, Mori H, Gouilleux F, Groner B, Ihle JN, Minami Y, Miyazaki T, et al. 1995. Activation of Stat5 by interleukin 2 requires a carboxyl-terminal region of the interleukin 2 receptor beta chain but is not essential for the proliferative signal transmission. Proc Natl Acad Sci U S A 92:5482-5486. DOI: 10.1073/pnas.92.12.5482.
Gonsky R, Deem RL, Bream J, Young HA, Targan SR. 2004. Enhancer role of STAT5 in CD2 activation of IFN-gamma gene expression. J Immunol 173:6241-6247. DOI: 10.4049/jimmunol.173.10.6241.
Heim MH. 1996. The Jak-STAT pathway: specific signal transduction from the cell membrane to the nucleus. Eur J Clin Invest 26:1-12. DOI: 10.1046/j.1365-2362.1996.103248.x.
Heim MH, Kerr IM, Stark GR, Darnell JE, Jr. 1995. Contribution of STAT SH2 groups to specific interferon signaling by the Jak-STAT pathway. Science 267:1347-1349. DOI: 10.1126/science.7871432.
Hirakawa M, Matos TR, Liu H, Koreth J, Kim HT, Paul NE, Murase K, Whangbo J, Alho AC, Nikiforow S, Cutler C, Ho VT, Armand P, Alyea EP, Antin JH, Blazar BR, Lacerda JF, Soiffer RJ, Ritz J. 2016. Low-dose IL-2 selectively activates subsets of CD4(+) Tregs and NK cells. JCI Insight 1:e89278. DOI: 10.1172/jci.insight.89278.
Kalia V, Sarkar S. 2018. Regulation of Effector and Memory CD8 T Cell Differentiation by IL-2-A Balancing Act. Front Immunol 9:2987. DOI: 10.3389/fimmu.2018.02987.
Kim HP, Kelly J, Leonard WJ. 2001. The basis for IL-2-induced IL-2 receptor alpha chain gene regulation: importance of two widely separated IL-2 response elements. Immunity 15:159-172.
Liao W, Lin JX, Leonard WJ. 2013. Interleukin-2 at the crossroads of effector responses, tolerance, and immunotherapy. Immunity 38:13-25. DOI: 10.1016/j.immuni.2013.01.004.
Moriggl R, Topham DJ, Teglund S, Sexl V, McKay C, Wang D, Hoffmeyer A, van Deursen J, Sangster MY, Bunting KD, Grosveld GC, Ihle JN. 1999. Stat5 is required for IL-2-induced cell cycle progression of peripheral T cells. Immunity 10:249-259.
Ravichandran KS, Burakoff SJ. 1994. The adapter protein Shc interacts with the interleukin-2 (IL-2) receptor upon IL-2 stimulation. J Biol Chem 269:1599-1602.
Remillard B, Petrillo R, Maslinski W, Tsudo M, Strom TB, Cantley L, Varticovski L. 1991. Interleukin-2 receptor regulates activation of phosphatidylinositol 3-kinase. J Biol Chem 266:14167-14170.
Ross JA, Cheng H, Nagy ZS, Frost JA, Kirken RA. 2010. Protein phosphatase 2A regulates interleukin-2 receptor complex formation and JAK3/STAT5 activation. J Biol Chem 285:3582-3591. DOI: 10.1074/jbc.M109.053843.
Shuai K, Stark GR, Kerr IM, Darnell JE, Jr. 1993. A single phosphotyrosine residue of Stat91 required for gene activation by interferon-gamma. Science 261:1744-1746. DOI: 10.1126/science.7690989.
Stahl N, Farruggella TJ, Boulton TG, Zhong Z, Darnell JE, Jr., Yancopoulos GD. 1995. Choice of STATs and other substrates specified by modular tyrosine-based motifs in cytokine receptors. Science 267:1349-1353. DOI: 10.1126/science.7871433.
Waldmann TA. 2006. The biology of interleukin-2 and interleukin-15: implications for cancer therapy and vaccine design. Nat Rev Immunol 6:595-601. DOI: 10.1038/nri1901.
Willerford DM, Chen J, Ferry JA, Davidson L, Ma A, Alt FW. 1995. Interleukin-2 receptor alpha chain regulates the size and content of the peripheral lymphoid compartment. Immunity 3:521-530.
Zhang H, Conrad DM, Butler JJ, Zhao C, Blay J, Hoskin DW. 2004. Adenosine acts through A2 receptors to inhibit IL-2-induced tyrosine phosphorylation of STAT5 in T lymphocytes: role of cyclic adenosine 3',5'-monophosphate and phosphatases. J Immunol 173:932-944. DOI: 10.4049/jimmunol.173.2.932.